Operon: ybdR
Organism: Escherichia coli K-12 MG1655
Source: RegulonDB 14.5
Location: 642088-643326, forward strand
Promoter sequences: the transcription start is the capital letter

Genes in order:
1. ybdR (b0608): putative Zn2+-dependent alcohol dehydrogenase YbdR

Transcription units:
- ybdR; repressed by Nac. Weak evidence.
